Reaction: S-adenosyl-L-homocysteine (MNXM1102167) + 4-methylamino-4-dedimethylamino-anhydrotetracycline (MNXM162457) + H(+) (MNXM1) = S-adenosyl-L-methionine (MNXM1363767) + 4-amino-4-dedimethylamino-anhydrotetracycline (MNXM735051)
Mass and charge balanced.
Compounds:
- S-adenosyl-L-homocysteine (MNXM1102167; chebi:57856), C14H20N6O5S, charge 0, SMILES NC1=NC=NC2=C1N=CN2[C@@H]1O[C@H](CSCC[C@H]([NH3+])C(=O)[O-])[C@@H](O)[C@H]1O
- 4-methylamino-4-dedimethylamino-anhydrotetracycline (MNXM162457; chebi:133696), C21H20N2O7, charge 0, SMILES C[NH2+][C@@H]1C([O-])=C(C(N)=O)C(=O)[C@@]2(O)C(=O)C3=C(O)C4=C(O)C=CC=C4C(C)=C3C[C@@H]12
- H(+) (MNXM1; mnx:PROTON), H, charge 1, SMILES [H+]
- S-adenosyl-L-methionine (MNXM1363767; chebi:59789), C15H23N6O5S, charge 1, SMILES C[S+](CC[C@H]([NH3+])C(=O)[O-])C[C@H]1O[C@@H](N2C=NC3=C2N=CN=C3N)[C@H](O)[C@@H]1O
- 4-amino-4-dedimethylamino-anhydrotetracycline (MNXM735051; chebi:133697), C20H18N2O7, charge 0, SMILES CC1=C2C[C@H]3[C@H]([NH3+])C([O-])=C(C(N)=O)C(=O)[C@@]3(O)C(=O)C2=C(O)C2=C(O)C=CC=C12

The same reaction in each source database:
- KEGG: S-Adenosyl-L-methionine + 4-Amino-anhydrotetracycline <=> S-Adenosyl-L-homocysteine + 4-Methylamino-4-de(dimethylamino)anhydrotetracycline
- MetaCyc: S-adenosyl-L-methionine + 4-amino-4-de(dimethylamino)anhydrotetracycline => 4-methylamino-4-de(dimethylamino)anhydrotetracycline + S-adenosyl-L-homocysteine + H+
- Rhea: 4-amino-4-dedimethylamino-anhydrotetracycline + S-adenosyl-L-methionine = 4-methylamino-4-dedimethylamino-anhydrotetracycline + S-adenosyl-L-homocysteine + H(+)
- ModelSEED: S-Adenosyl-L-methionine + 4-Dedimethyl-6-dehydro-anhydrotetracycline = S-Adenosyl-homocysteine + H+ + (4S,4aS,12aS)-3,10,11,12a-tetrahydroxy-6-methyl-4-(methylamino)-1,12-dioxo-4a,5-dihydro-4H-tetracene-2-carboxamide

Names: S-adenosyl-L-methionine:4-amino-anhydrotetracycline N-methyltransferase; 4-amino-anhydrotetracycline N(4)-methyltransferase
EC numbers: 2.1.1.335 (4-amino-anhydrotetracycline N(4)-methyltransferase)
Source identifiers: KEGG R11520, MetaCyc RXN-17977, Rhea 50764, ModelSEED rxn41754
MetaNetX MNXR114814
